A KEGG ortholog group

Reactions catalysed
* Lactose + H2O <=> alpha-D-Glucose + D-Galactose (R01678)
* Lactose + H2O <=> D-Glucose + beta-D-Galactose (R06114)

Pathways
* Galactose metabolism (map00052)
* Metabolic pathways (map01100)
* Carbohydrate digestion and absorption (map04973)

Diseases
* Congenital lactase deficiency (H00116)

Functional classification
* KEGG Orthology (KO) > Brite Hierarchies > Protein families: genetic information processing > Chaperones and folding catalysts
* Enzymes > 3. Hydrolases > 3.2  Glycosylases > 3.2.1  Glycosidases, i.e. enzymes that hydrolyse O- and S-glycosyl compounds > 3.2.1.62  glycosylceramidase
* Enzymes > 3. Hydrolases > 3.2  Glycosylases > 3.2.1  Glycosidases, i.e. enzymes that hydrolyse O- and S-glycosyl compounds > 3.2.1.108  lactase
* Chaperones and folding catalysts > Intramolecular chaperones > Others

This ortholog is lactase-phlorizin hydrolase.
KEGG ortholog K01229
Symbol: LCT
EC: 3.2.1.108, 3.2.1.62

Genes in model organisms
* Homo sapiens (human): LCT
* Mus musculus (house mouse): Lct
* Rattus norvegicus (rat): Lct
* Danio rerio (zebrafish): LOC559107, lct

Cross-references
* GO: 0000016 0017042

References
* Ingram CJ et al. Lactose digestion and the evolutionary genetics of lactase persistence. Hum Genet 124:579-91 (2009) doi:10.1007/s00439-008-0593-6
* Boll W et al. Structure of the chromosomal gene and cDNAs coding for lactase-phlorizin hydrolase in humans with adult-type hypolactasia or persistence of lactase. Am J Hum Genet 48:889-902 (1991) PMID:1902057
